MNXR184167: reaction in the MetaNetX namespace

Reaction: (22S)-22-hydroxycampest-4-en-3-one (MNXM1371528) + Reduced flavin (MNXM728242) + O2 (MNXM735438) = (22R,23R)-22,23-dihydroxycampest-4-en-3-one (MNXM1371908) + Flavin (MNXM729101) + H2O (WATER)
Not balanced or not checked.
Compounds:
- (22S)-22-hydroxycampest-4-en-3-one (MNXM1371528; chebi:72330), C28H46O2, charge 0, SMILES CC(C)[C@H](C)C[C@H](O)[C@@H](C)[C@H]1CC[C@H]2[C@@H]3CCC4=CC(=O)CC[C@]4(C)[C@H]3CC[C@]12C
- Reduced flavin (MNXM728242; seedM:cpd21035), C12H11N4O2*, charge 0, SMILES [*]N1C2=CC(C)=C(C)C=C2NC2C(=O)NC(=O)N=C21
- O2 (MNXM735438; chebi:15379), O2, charge 0, SMILES O=O
- (22R,23R)-22,23-dihydroxycampest-4-en-3-one (MNXM1371908; chebi:80402), C28H46O3, charge 0, SMILES CC(C)[C@H](C)[C@@H](O)[C@H](O)[C@@H](C)[C@H]1CC[C@H]2[C@@H]3CCC4=CC(=O)CC[C@]4(C)[C@H]3CC[C@]12C
- Flavin (MNXM729101; seedM:cpd11630), C12H9N4O2*, charge 0, SMILES [*]N1C2=CC(C)=C(C)C=C2N=C2C(=O)NC(=O)N=C21
- H2O (WATER; mnx:WATER), H2O, charge 0, SMILES [H]O[H]

The same reaction in each source database:
- ModelSEED rxn41650: O2 + 22alpha-Hydroxy-campest-4-en-3-one + Reduced flavin = H2O + H+ + Flavin + (22R,23R)-22,23-Dihydroxy-campest-4-en-3-one
